MNXR195669: 3,4-dihydroxy-L-phenylalanine:oxygen 4,5-oxidoreductase(decyclizing)

Reaction: 4,5-seco-Dopa = L-dopa + O2
Not balanced or not checked.
Compounds:
- 4,5-seco-Dopa (MNXM1368752; seedM:cpd17855)
- L-dopa (MNXM279; chebi:57504), C9H11NO4, charge 0, SMILES [NH3+][C@@H](CC1=CC=C(O)C(O)=C1)C(=O)[O-]
- O2 (MNXM735438; chebi:15379), O2, charge 0, SMILES O=O

The same reaction in each source database:
- ModelSEED rxn14235 (3,4-dihydroxy-L-phenylalanine:oxygen 4,5-oxidoreductase(decyclizing)): O2 + L-Dopa = 4,5-seco-Dopa
